Relations of Homo sapiens hydroxyl in Comparative Toxicogenomics Database, through Pathway Commons

hydroxyl is produced from 9,10-phenanthroquinone; diquat; paraquat.